Reaction: 2 GDP + alpha-D-mannosyl-(1->3)-alpha-D-mannosyl-(1->3)-alpha-D-mannosyl-(1->3)-N-acetyl-alpha-D-glucosaminyl-di-trans,octa-cis-undecaprenyl diphosphate + 2 H(+) = 2 GDP-alpha-D-mannose + alpha-D-mannosyl-(1->3)-N-acetyl-alpha-D-glucosaminyl-di-trans,octa-cis-undecaprenyl diphosphate
Mass and charge balanced.

The same reaction in each source database:
- Rhea: alpha-D-mannosyl-(1->3)-N-acetyl-alpha-D-glucosaminyl-di-trans,octa-cis-undecaprenyl diphosphate + 2 GDP-alpha-D-mannose = alpha-D-mannosyl-(1->3)-alpha-D-mannosyl-(1->3)-alpha-D-mannosyl-(1->3)-N-acetyl-alpha-D-glucosaminyl-di-trans,octa-cis-undecaprenyl diphosphate + 2 GDP + 2 H(+)

Names: mannosyl-N-acetyl-alpha-D-glucosaminyl-diphospho-ditrans,octacis-undecaprenol 3-alpha-mannosyltransferase
EC numbers: 2.4.1.349 (mannosyl-N-acetyl-alpha-D-glucosaminyl-diphospho-ditrans,octacis-undecaprenol 3-alpha-mannosyltransferase)
Source identifiers: Rhea 53320
MetaNetX MNXR198365
